Curated chemical-gene interactions, Comparative Toxicogenomics Database
Organism: Mus musculus

The compound results in decreased expression of mRNA:
- Ifng, Il12b (PMID 10065739)

The compound results in increased expression of mRNA:
- Gstt1 (PMID 22066002)

The compound results in decreased expression of protein:
- Ifng (PMID 10065739)

Interactions in context:
- the compound inhibits the reaction [Polycyclic Aromatic Hydrocarbons results in decreased expression of CYP1A1 mRNA] (PMID 22066002)
- the compound promotes the reaction [Polycyclic Aromatic Hydrocarbons results in increased expression of GSTT1 mRNA] (PMID 22066002)
- the compound results in decreased expression of [IL12A protein binds to IL12B protein] (PMID 10065739)

Compound: Menhaden oil (MeSH C033266)
